A lipid-related gene of Danio rerio (LIPID MAPS Proteome Database).

Disruption Phenotype: Presence in early embryos of an opaque substance in the posterior yolk cell extension at approximately 1 day after fertilization. This material progressively accumulates and by 48 hours after fertilization fills the entire yolk. By day 3 of embryogenesis, embryos are severely reduced in size compared with their wild-type siblings and they die a few hours later. {ECO:0000269 PubMed:11836794, ECO:0000269 PubMed:18704191}.
Function: Sphingolipid transporter. {ECO:0000250}.
Similarity: Belongs to the major facilitator superfamily. Spinster (TC 2.A.1.49) family. {ECO:0000305}.
Subcellular Location: Mitochondrion inner membrane {ECO:0000250}; Multi-pass membrane protein {ECO:0000250}.
Tissue Specificity: Expressed in yolk cells. {ECO:0000269 PubMed:11836794}.
GO process: lipid transport (IEA); transmembrane transport (IEA)
GO component: integral component of membrane (IEA); mitochondrial inner membrane (IEA)
Domains: Major facilitator superfamily; Major facilitator superfamily domain

This is spns1, spinster homolog 1 (Drosophila) (Danio rerio).